Curated chemical-gene interactions, Comparative Toxicogenomics Database
Organism: Homo sapiens

The compound results in decreased phosphorylation of protein:
- AKT1, MAPK1, MAPK3 (PMID 25655200)

The compound results in increased expression of mRNA:
- ESR2, FASLG, TNF (PMID 25655200)

The compound results in increased activity of protein:
- CASP3 (PMID 25655200)

Interactions in context:
- the compound binds to and results in decreased activity of ESR1 protein (PMID 25655200)
- the compound binds to and results in increased activity of ESR2 protein (PMID 25655200)
- ESR2 protein affects the reaction [the compound results in increased expression of FASLG mRNA] (PMID 25655200)

Effects on cell and tissue processes:
- the compound results in increased apoptotic process, in Prostate, Cell Line, Tumor (PMID 25655200)
- ESR2 protein affects the reaction [the compound results in increased apoptotic process], in Prostate, Cell Line, Tumor (PMID 25655200)
- the compound results in decreased cell population proliferation, in Prostate, Cell Line, Tumor (PMID 25655200)
- ESR2 protein affects the reaction [the compound results in decreased cell population proliferation], in Prostate, Cell Line, Tumor (PMID 25655200)
- the compound results in increased negative regulation of mitotic cell cycle, in Prostate, Cell Line, Tumor (PMID 25655200)

Compound: CDRI 85-287 (MeSH C066624)
